tbata (ZFIN:ZDB-GENE-121030-4)
Organism: Danio rerio
Type: Gene Ontology causal activity model

Annotated activities:
- tbata acts causally upstream of or within enteric nervous system development [PMID 28274275]